Curated chemical-gene interactions, Comparative Toxicogenomics Database
Organism: Homo sapiens

The compound results in increased expression of mRNA:
- GREB1, PGR, TFF1 (PMID 35307500)

The compound binds to protein:
- ESR1 (PMID 20074635)
- SHBG (PMID 25349334)

Interactions in context:
- the compound binds to and results in increased activity of AR protein (PMID 20438827)
- the compound binds to and results in increased activity of ESR1 protein (PMID 20362049, 20435135, 29162470)
- Fulvestrant inhibits the reaction [the compound results in increased activity of FASN protein] (PMID 15870863)
- Mifepristone inhibits the reaction [the compound results in increased activity of FASN protein] (PMID 15870863)
- the compound results in increased activity of and results in increased expression of FASN protein (PMID 15870863)

Effects on cell and tissue processes:
- Fulvestrant inhibits the reaction [the compound results in increased cell population proliferation], in MCF-7 Cells (PMID 24213142)
- the compound results in increased cell population proliferation, in MCF-7 Cells (PMID 24213142)
- the compound results in increased positive regulation of cell population proliferation, in MCF-7 Cells (PMID 35307500)
- the compound results in increased positive regulation of mitotic cell cycle, in MCF-7 Cells (PMID 35307500)
- [[Aroclors co-treated with Glutathione co-treated with Uridine Diphosphate Glucuronic Acid co-treated with Phosphoadenosine Phosphosulfate] results in increased xenobiotic metabolic process] inhibits the reaction [Aroclors promotes the reaction [the compound binds to and results in increased activity of ESR1 protein]], in Bone and Bones, Cell Line, Tumor (PMID 29162470)
- [Aroclors results in increased xenobiotic metabolic process] promotes the reaction [the compound binds to and results in increased activity of ESR1 protein], in Bone and Bones, Cell Line, Tumor (PMID 29162470)

Compound: Norethynodrel (MeSH D009641)
